MNXR170241: reaction in the MetaNetX namespace

Reaction: CDP-choline + 1,2-didecanoyl-sn-glycerol = CMP + H(+) + 1,2-didecanoyl-sn-glycero-3-phosphocholine
Mass and charge balanced.
Compounds:
- CDP-choline (MNXM1103046; chebi:58779), C14H25N4O11P2, charge -1, SMILES C[N+](C)(C)CCOP(=O)([O-])OP(=O)([O-])OC[C@H]1O[C@@H](N2C=CC(N)=NC2=O)[C@H](O)[C@@H]1O
- 1,2-didecanoyl-sn-glycerol (MNXM734031; chebi:18155), C23H44O5, charge 0, SMILES CCCCCCCCCC(=O)OC[C@H](CO)OC(=O)CCCCCCCCC
- CMP (MNXM1103302; chebi:60377), C9H12N3O8P, charge -2, SMILES NC1=NC(=O)N([C@@H]2O[C@H](COP(=O)([O-])[O-])[C@@H](O)[C@H]2O)C=C1
- H(+) (MNXM1; mnx:PROTON), H, charge 1, SMILES [H+]
- 1,2-didecanoyl-sn-glycero-3-phosphocholine (MNXM69034; chebi:78226), C28H56NO8P, charge 0, SMILES CCCCCCCCCC(=O)OC[C@H](COP(=O)([O-])OCC[N+](C)(C)C)OC(=O)CCCCCCCCC

The same reaction in each source database:
- Rhea 54236: 1,2-didecanoyl-sn-glycerol + CDP-choline = 1,2-didecanoyl-sn-glycero-3-phosphocholine + CMP + H(+)
